Organism: Streptococcus pneumoniae (strain ATCC BAA-255 / R6)

Member: Elongation factor P, gene efp (spr0392), UniProt P64043
  Location: Cytoplasm
  Function: Involved in peptide bond synthesis. Stimulates efficient translation and peptide-bond synthesis on native or reconstituted 70S ribosomes in vitro. Probably functions indirectly by altering the affinity of the ribosome for aminoacyl-tRNA, thus increasing their reactivity as acceptors for peptidyl transferase.
  Evidence for the pathway: by sequence model

Pathway: polypeptide chain elongation (protein biosynthesis) in Streptococcus pneumoniae (strain ATCC BAA-255 / R6).
